taurine biosynthesis II (MetaCyc pathway)

4 reactions in ModelSEED biochemistry, ordered through shared intermediates.

1. NADH + H+ + Taurine => H2O + NAD + Hypotaurine
  hypotaurine:NAD+ oxidoreductase, rxn01230; EC 1.8.1.3
2. O2 + Cysteamine => H+ + Hypotaurine
  Cysteamine:oxygen oxidoreductase, rxn01785; EC 1.13.11.19
3. ATP + L-Cysteine + 4-phosphopantothenate => PPi + AMP + H+ + (R)-4'-Phosphopantothenoyl-L-cysteine
  (R)-4'-Phosphopantothenate:L-cysteine ligase, rxn12512; EC 6.3.2.5, 6.3.2.51
4. H2O + H+ + (R)-4'-Phosphopantothenoyl-L-cysteine => CO2 + Cysteamine + 4-phosphopantothenate
  unnamed reaction, rxn44168

Classes: Taurine Biosynthesis; Sulfur-Containing Secondary Compound Biosynthesis; Secondary Metabolite Biosynthesis